Pathway: FAD biosynthesis
Organism: Methanosphaera stadtmanae (strain ATCC 43021 / DSM 3091 / JCM 11832 / MCB-3)

Class: Cofactor biosynthesis

Sub-pathway: FAD from FMN
Step 1 of 1: FAD synthase, gene ribL (Msp_0390), UniProt Q2NHB2, EC 2.7.7.2
  FMN + ATP + H(+) = FAD + diphosphate [RHEA:17237]
  Cofactors: a divalent metal cation
  Function: Catalyzes the transfer of the AMP portion of ATP to flavin mononucleotide (FMN) to produce flavin adenine dinucleotide (FAD) coenzyme.
  Evidence for the pathway: by sequence model
